MNXR129902: reaction in the MetaNetX namespace

Reaction: SSKQ-N-(2,4-dinitrophenyl)ethylenediamine + 2-Aminobenzoyl-ILR = 2-Aminobenzoyl-ILRSSKQ-N-(2,4-dinitrophenyl)ethylenediamine + H2O
Not balanced or not checked.
Compounds:
- SSKQ-N-(2,4-dinitrophenyl)ethylenediamine (MNXM162280; sabiorkM:25604)
- 2-Aminobenzoyl-ILR (MNXM165733; sabiorkM:25692)
- 2-Aminobenzoyl-ILRSSKQ-N-(2,4-dinitrophenyl)ethylenediamine (MNXM165734; sabiorkM:25611)
- H2O (WATER; mnx:WATER), H2O, charge 0, SMILES [H]O[H]
EC numbers: 3.4.21

The same reaction in each source database:
- SABIO-RK 10636: H2O + 2-Aminobenzoyl-ILRSSKQ-N-(2,4-dinitrophenyl)ethylenediamine = SSKQ-N-(2,4-dinitrophenyl)ethylenediamine + 2-Aminobenzoyl-ILR
